Reactions and enzymes of one metabolic pathway
- no enzyme assigned: L-cysteinyl-[tRNACys] + [protein] C-terminal L-alanine + ATP + H2O = tRNACys + [protein] C-terminal L-alaninyl-L-cysteine + AMP + diphosphate + H+
   note: natural substrates, nucleotide, protein
   ids: MetaCyc RXN-22982
- no enzyme assigned: [protein] C-terminal L-alaninyl-L-cysteine + dioxygen = [protein] C-terminal L-alaninyl-(2S)-2-amino-2-sulfanylacetate + formate + H+
   note: natural substrates, protein
   ids: MetaCyc RXN-22983
- no enzyme assigned: S-adenosyl-S-carboxymethyl-L-homocysteine + [protein] C-terminal L-alaninyl-(2S)-2-amino-2-sulfanylacetate = S-adenosyl-L-homocysteine + [protein] C-terminal L-alaninyl-thia-L-glutamate + H+
   note: natural substrates, protein
   ids: MetaCyc RXN-22984
- no enzyme assigned: [protein] C-terminal L-alaninyl-thia-L-glutamate + H2O = [protein] C-terminal L-alanine + 3-thia-L-glutamate
   note: natural substrates, protein
   ids: MetaCyc RXN-22985
Gene names in square brackets are Swiss-Prot proteins with that EC number.

Pathway: 3-thia-L-glutamate biosynthesis (MetaCyc pathway; reactions matched in BKMS-react)